TXNRD1 (thioredoxin reductase 1)
Signalling relations curated in SPIKE. Organism: Homo sapiens.

- Upstream: GABPA activates (+) TXNRD1 [Kong 2009, PMID 19114066]
- Upstream: NFE2L2 regulates (effect not stated) TXNRD1 by transcription regulation [Hintze 2003, PMID 12949356]
- Upstream: MYC activates (+) TXNRD1 by transcription regulation. MYC putative target genes [Zeller 2006, PMID 17093053]
- Interacts with: PPP1R16A (IP) [PMID 16169070]